OptFlux repository model iRsp1095: Histidine metabolism
Organism: an organism that the file does not name
15 reactions.

- 1-(5-Phospho-D-ribosyl)-ATP + H2O → Diphosphate + Phosphoribosyl-AMP + H in the cytosol. phosphoribosyl-ATP pyrophosphatase, no gene assigned.
- Phosphoribosyl-AMP + H2O ⇌ 5-(5-Phospho-D-ribosylaminoformimino)-1-(5-phosphoribosyl)- in the cytosol. phosphoribosyl-AMP cyclohydrolase, no gene assigned.
- 5-(5-Phospho-D-ribosylaminoformimino)-1-(5-phosphoribosyl)- ⇌ N-(5'-Phospho-D-1'-ribulosylformimino)-5-amino-1-(5''-phospho-D- in the cytosol. 1-(5-phosphoribosyl)-5-[(5-phosphoribosylamino)methylideneamino] imidazole-4-carboxamide isomerase, no gene assigned.
- L-Glutamine + N-(5'-Phospho-D-1'-ribulosylformimino)-5-amino-1-(5''-phospho-D- → H + D-erythro-1-(Imidazol-4-yl)glycerol3-phosphate + L-Glutamate + 1-(5'-Phosphoribosyl)-5-amino-4-imidazolecarboxamide in the cytosol. imidazole glycerol phosphate synthase subunit HisH, no gene assigned.
- 2-Oxoglutarate + L-Histidinolphosphate ⇌ 3-(Imidazol-4-yl)-2-oxopropylphosphate + L-Glutamate in the cytosol. histidinol-phosphate aminotransferase, no gene assigned.
- D-erythro-1-(Imidazol-4-yl)glycerol3-phosphate → H2O + 3-(Imidazol-4-yl)-2-oxopropylphosphate in the cytosol. imidazoleglycerol-phosphate dehydratase, no gene assigned.
- Diphosphate + 1-(5-Phospho-D-ribosyl)-ATP ⇌ ATP + 5-Phospho-alpha-D-ribose1-diphosphate in the cytosol. ATP phosphoribosyltransferase, no gene assigned.
- 4-Imidazolone-5-propanoate ⇌ H2O + Urocanate in the cytosol. urocanase, no gene assigned.
- H2O + 4-Imidazolone-5-propanoate → N-Formimino-L-glutamate in the cytosol. imidazolonepropionase, no gene assigned.
- H2O + N-Formimino-L-glutamate ⇌ NH3 + N-Formyl-L-glutamate in the cytosol. N-formimino-L-glutamate deiminase, no gene assigned.
- H2O + Oxygen + 4-Imidazolone-5-propanoate → H2O2 + Hydantoin-5-propionate in the cytosol. nitrilotriacetate monooxygenase component B, no gene assigned.
- Hydantoin-5-propionate + H2O → N-Carbamyl-L-glutamate in the cytosol. RXN1089, no gene assigned.
- H2O + L-Histidinolphosphate → L-Histidinol + Orthophosphate in the cytosol. RXN1272, no gene assigned.
- L-Histidinol + H2O + 2 NAD ⇌ 3 H + 2 NADH + L-Histidine in the cytosol. histidinol dehydrogenase, no gene assigned.
- L-Histidine → NH3 + Urocanate in the cytosol. histidine ammonia-lyase, no gene assigned.